Visualization of (A) compound targets, the compounds are represented by hexagons—the more interactions a compound has, the larger its size—and (B) pathways targets
α-Glucosidase Inhibition-Guided Network Pharmacology and Molecular Docking Reveal the Antidiabetic Potential of Cichorium intybus as a Functional Food. Abdul Bari Shah, et al. Int J Mol Sci. 2025 Oct;26(19). PMC12525158, F6

Visualization of (A) compound targets, the compounds are represented by hexagons—the more interactions a compound has, the larger its size—and (B) pathways targets. All four pathways are presented with bigger circles, the more they interact, the bigger the size of the circle. All colors represent the interactions, with deeper colors indicating stronger interactions and lighter colors indicating weaker interactions

Text mining of the figure suggests these Homo sapiens genes: GSTP1, SERPINE1, ROCK1, NOS3, RPS6KA1, NFKB1, HIF1A, KLF5, PIK3R1, STAT1, ALOX5, GPBAR1, ACHE, LGALS3, MAOA, NOS2, PDE3A, CNR2, NR3C2, NFE2L2, SCD, KEAP1, TLR4, CTSB, SLC9A1, KIF11, PIK3CD, PIK3CA, AR, ACACA, FFAR4, SLC2A1, ALOX12, XDH, ANPEP, CYP3A4, TTR, PRKCZ, HSP90AA1, PIN1, MIF, ERN1, GLS, NOX1, PIK3CB, TNF, CXCR4, ACACB, PRKCD, MAPK1, GCK
